IFITM3: innate immunity interactions
Curated in InnateDB. Organism: Homo sapiens.

- IFITM3 interacts with IRF9 (physical association; IFITM3 dna). chromatin immunoprecipitation assays, epithelial cell, adrenocortical carcinoma cell, PMID 16195385
- IFITM3 interacts with SMARCA4 (physical association; IFITM3 dna). chromatin immunoprecipitation assays, fibrosarcoma cell line, PMID 16195385
- IFITM3 interacts with STAT1 (physical association; IFITM3 dna). chromatin immunoprecipitation assays, epithelial cell, adrenocortical carcinoma cell, PMID 16195385
- IFITM3 interacts with STAT2 (physical association; IFITM3 dna). chromatin immunoprecipitation assays, epithelial cell, adrenocortical carcinoma cell, PMID 16195385
- IFITM3 interacts with STAT3 (physical association; IFITM3 dna). chromatin immunoprecipitation assays, epithelial cell, adrenocortical carcinoma cell, PMID 17182572
- Phosphorylation of IFITM3 by FYN (phosphorylation reaction; FYN as enzyme, IFITM3 as enzyme target). phosphotransferase assay, fibroblast, embryo, PMID 24627473